4-chromone
Danio rerio, Comparative Toxicogenomics Database, MeSH C068515

Effects on cell and tissue processes:
- [4-chromone affects larval behavior] which affects chemosensory behavior (PMID 29094189)
- 4-chromone affects larval behavior (PMID 29094189)
- [4-chromone affects larval behavior] which affects optomotor response (PMID 29094189)
